Organism: Homo sapiens

Ligands in cell-cell communication lists:
1. FST (Follistatin): listed by OmniPath ligrecextra; stimulation
2. INHBA (Inhibin beta A chain): listed by OmniPath ligrecextra; inhibition
3. INHBB (Inhibin beta B chain): listed by OmniPath ligrecextra; inhibition
4. INHBC (Inhibin beta C chain): listed by OmniPath ligrecextra; inhibition
5. INHBE (Inhibin beta E chain): listed by OmniPath ligrecextra; inhibition
6. LEFTY1 (Left-right determination factor 1): listed by OmniPath ligrecextra; inhibition
7. LEFTY2 (Left-right determination factor 2): listed by OmniPath ligrecextra; inhibition

Receptor: NODAL
Protein name: Nodal homolog